Rubradirin biosynthetic gene cluster (DoBISCUIT) (part 2 of 3)

Organism: Streptomyces rubradiris; strain NRRL 3061 (=NBRC 14000)

- rubN8 (Rubra_00210, AJ871581 40484-39213, -): dTDP-L-evernosamine nitrososynthase FAD-dependent oxidoreductase. D-rubranitrose; 2.3 modification addition of sugar moiety
  PMID 18080113: Biosynthesis of rubradirin as an ansamycin antibiotic from Streptomyces achromogenes var. rubradiris NRRL3061. (Arch Microbiol. , 2008) PMID 18983146: A unifying nitrososynthase involved in nitrosugar biosynthesis. (J Am Chem Soc. , 2008) Curator's comment: [PMID: 18080113](2008) Rubradirin生合成clusterの報告。 配列比較からのProposed function RubN8(424aa): Unknown RubN1-N8はdTDP-D-rubranitroseの合成に推定的に関与していることが配列解析で明らかになった。 推定的にRubN8をamine oxidaseに割り当て。RubN8はrubradirin aglyconでのD-rubraminoseのglycosylationの後に、dTDP-D-rubranitrose生合成の最終ステップで働くことが考えられる。 その後のニトロソ基→ニトロ基への酸化は空気によって容易に起こることがわかっている。 --- [PMID: 18983146](2008) Micromonospora carbonacae var. africanaのORF36と、 Streptomyces achromogenes var. rubradirisのrubN8の cloning, functional expression and initial characterization. dTDP-evernosamine → dTDP-evernitrososeへのflavin-dependent double-oxidationをすることを、反応産物をelectrospray HPLC/MS、Tandem MS fragmentationで解析することによって確認している。 -- amine→nitroso官能基への4電子のflavin-mediated oxidationは2stepsで起こる。 1)amino sugar (-NH2)→ hydroxylamino sugar (-NH-OH) 2)hydroxylamino sugar (-NH-OH) → nitroso sugar (-NO) この両方を行うのがRubN8.
- rubN5 (Rubra_00220, AJ871581 41782-40547, -): putative NDP-hexose C-3 C-methyltransferase. D-rubranitrose; 2.3 modification addition of sugar moiety; EC 2.1.1.-
  PMID 18080113: Biosynthesis of rubradirin as an ansamycin antibiotic from Streptomyces achromogenes var. rubradiris NRRL3061. (Arch Microbiol. , 2008) Curator's comment: Rubradirin生合成clusterの報告。 配列比較からのProposed function RubN5(411aa): Hypothetical, protein 本文中では3-C-methyltransferase RubN1-N8はdTDP-D-rubranitroseの合成に推定的に関与していることが配列解析で明らかになった。 everninomicin producerであるMicromonospora carbonaceaにおけるL-evernitroseの生合成に関与する3-C-methyltransferasesにAAid67% chloroeremomycin producerであるAmycolatopsis orientalisにおけるL-epivancosamineの生合成に関与する3-C-methyltransferasesにAAid62% tylosinでL-mycarose生合成と関連する3-C-methyltransferase TylC3にAAid26%しかないのは、D-rubranitrose と L-mycaroseで3-C-methyl基の向きが立体化学的に逆であるせいかもしれない。 Related Reference ACC P96561 NITE Chlor_00150 PmId PMID 11035791: Deoxysugars in glycopeptide antibiotics: enzymatic synthesis of TDP-L-epivancosamine in chloroeremomycin biosynthesis. (Proc Natl Acad Sci U S A. , 2000) Curator's comment: BLAST id67% Amycolatopsis orientalis PCZA361.22 ORF14(EvaC)に相当するentry. -- [PMID: 11035791](2000) EvaC(ORF14)を含むdTDP-L-epivancosamine合成に関連する5つのタンパクをE.coliで発現、精製。 これらと基質を組み合わせて反応させ、産物のmass spectrometry and NMRによって各酵素活性、dTDP-L-epivancosamine生合成経路を同定している。 EvaC(ORF14)は、dTDP-3-amino-2,3,6-trideoxy-D-threo-hexopyranos-4-uloseのC-3にequatorialなmethyl基を形成する。 C-3 methyl基をaxialにするのは、この後の反応が関連している。
- rubN4 (Rubra_00230, AJ871581 42933-41812, -): NDP-hexose C-3 aminotransferase. D-rubranitrose; 2.3 modification addition of sugar moiety; EC 2.6.1.-
  PMID 18080113: Biosynthesis of rubradirin as an ansamycin antibiotic from Streptomyces achromogenes var. rubradiris NRRL3061. (Arch Microbiol. , 2008) PMID 16614891: Functional characterization of ketoreductase (rubN6) and aminotransferase (rubN4) genes in the gene cluster of Streptomyces achromogenes var. rubradiris. (Biotechnol Lett. , 2006) Curator's comment: Rubradirin生合成clusterの報告。 配列比較からのProposed function RubN4(373aa): Aminotransferase (sugar) RubN1-N8はdTDP-D-rubranitroseの合成に推定的に関与していることが配列解析で明らかになった。 --- 上記論文でrubN4, N6のrefとして挙げられているもの。 [PMID: 16614891](2006) abstract rubN6 and rubN4をHis-tagged fusion proteinsとしてE.coliで異種性に発現。 それぞれのdTDP-glucose 4-ketoreductase and dTDP-glucose 3-aminotransferaseの機能性を、in vitro enzyme assayによって検証。
- rubRg1 (Rubra_00240, AJ871581 43957-43157, -): putative transcriptional regulator. SARP family; 4.1 transcriptional regulator
  PMID 18080113: Biosynthesis of rubradirin as an ansamycin antibiotic from Streptomyces achromogenes var. rubradiris NRRL3061. (Arch Microbiol. , 2008) Curator's comment: Rubradirin生合成clusterの報告。 配列比較からのProposed function RubRg1(266aa): Regulator rub cluster内に3つのputative transcription regulator genesあり。 RubRg1 and RubRg2は細菌のtranscription activators(DnrI, RedD, and AfsRを含む)に似ている。 RubRg3はhelix-turn-helix DNA-binding domainを含むresponse regulatorをコードする。 Related Reference ACC Q9XCC4 PmId PMID 11985721: Differential roles of two SARP-encoding regulatory genes during tylosin biosynthesis. (Mol Microbiol. , 2002) PMID 16942604: Regulation of tylosin biosynthesis involving 'SARP-helper' activity. (Mol Microbiol. , 2006) Curator's comment: 21st(Q9XCC4) 44%, 5e-44 Streptomyces fradiae_tylS Hypothetical pathway specific regulatory protein TylS --- [PMID:11985721](2002) tylSはtylosin産生に必須。 TysSはtylRなどの遺伝子発現を調節する。 -- [PMID:16942604](2006) TylSでtylUは調節される。 tylU破壊でTylRが減少し、tylosin収量が80%になる。 TylS and TylUは、tylRの発現を促進するために協調して働く。
- rubF1 (Rubra_00250, AJ871581 44495-45292, +): hypothetical protein. 5.4 hypothetical protein
  PMID 18080113: Biosynthesis of rubradirin as an ansamycin antibiotic from Streptomyces achromogenes var. rubradiris NRRL3061. (Arch Microbiol. , 2008) Curator's comment: Rubradirin生合成clusterの報告。 配列比較からのProposed function RubF1(265aa): SnoK 本文に詳細記載なし --- SnoK(Q9RN60) blast search Rubra_00250 1e-06 47.8 26.91 <this ORF Rubra_00200 1e-04 41.2 25.31 Related Reference ACC Q2PC70 NITE Rubra_00200 PmId PMID 18080113: Biosynthesis of rubradirin as an ansamycin antibiotic from Streptomyces achromogenes var. rubradiris NRRL3061. (Arch Microbiol. , 2008) Curator's comment: 2nd, id63%, 2e-94 Rubradirin生合成cluster内homolog ORF8(280aa): SnoK 本文に詳細記載なし
- rubF2 (Rubra_00260, AJ871581 45427-46269, +): putative oxidoreductase. 5.1 general function
  PMID 18080113: Biosynthesis of rubradirin as an ansamycin antibiotic from Streptomyces achromogenes var. rubradiris NRRL3061. (Arch Microbiol. , 2008) Curator's comment: Rubradirin生合成clusterの報告。 配列比較からのProposed function RubF2(280aa): Quinone oxidoreductase rubF2はalcohol dehydrogenaseに、rubF3はNRPSのadenylation domainに相同性を示す。 RubF2 and RubF3はたぶんRubFとオペロンなので、完全に伸長されたpolyketide鎖のC末は、RubFで保存されているCys-73 residueに付着され(Payton et al. 2001)、RubF3によって移動、adenylateされ、RubF2によってcyclic amineに還元されると考えられる。 Family/Domain FD IPR013149 Curator's comment: [IPR013149] Alcohol dehydrogenase, zinc-binding (Domain) function; oxidoreductase activity, zinc ion binding
- rubF (Rubra_00270, AJ871581 46312-47106, +): putative amide synthase. 1.4 Other
  PMID 18080113: Biosynthesis of rubradirin as an ansamycin antibiotic from Streptomyces achromogenes var. rubradiris NRRL3061. (Arch Microbiol. , 2008) Curator's comment: Rubradirin生合成clusterの報告。 配列比較からのProposed function RubF(264aa): Amide synthase 完成したpolyketideを放出するintramolecular amide形成を担いmacrolactam構造を形成するRifFに、RubFはかなり似ている。rifFへ相同な遺伝子はみなansamycin PKS genesの下流に隣接しているが、rubFはrubBの13kbp上流にある。 rubransarol(Rubradirinのpolyketide部分)のmacrolactamはその他のansamycinsで見つかっているものと構造的に異なり、amideのCO基が完全に還元されている。rubFはこの還元に影響する遺伝子と関連し、PKS_rubBとは関連しないと推定される。 RubF2 and RubF3はたぶんRubFとオペロンなので、完全に伸長されたpolyketide鎖のC末は、RubFで保存されているCys-73 residueに付着され(Payton et al. 2001)、RubF3によって移動、adenylateされ、RubF2によってcyclic amineに還元されると考えられる。 Related Reference ACC O52547 NITE Rifam_00260 PmId PMID 9512878: Biosynthesis of the ansamycin antibiotic rifamycin: deductions from the molecular analysis of the rif biosynthetic gene cluster of Amycolatopsis mediterranei S699. (Chem Biol. , 1998) PMID 10430893: Direct evidence that the rifamycin polyketide synthase assembles polyketide chains processively. (Proc Natl Acad Sci U S A. , 1999) PMID 11812235: Expression and purification of the rifamycin amide synthase, RifF, an enzyme homologous to the prokaryotic arylamine N-acetyltransferases. (Protein Expr Purif. , 2002) Curator's comment: 2nd(O52547) 43%, 2e-53 Amycolatopsis mediterranei_rifF [Rifam_00260]amide synthase UniProt(O52547)でのproduct nameは3-amino-5-hydroxybenzoic acid synthase(AHBA synthase)とされているが、これは論文に出てくるものと配列が異
- rubF3 (Rubra_00280, AJ871581 47128-48414, +): hypothetical protein. 5.4 hypothetical protein
  PMID 18080113: Biosynthesis of rubradirin as an ansamycin antibiotic from Streptomyces achromogenes var. rubradiris NRRL3061. (Arch Microbiol. , 2008) Curator's comment: Rubradirin生合成clusterの報告。 配列比較からのProposed function RubF3(428aa): Rif20 rubF2はalcohol dehydrogenaseに、rubF3はNRPSのadenylation domainに相同性を示す。 RubF2 and RubF3はたぶんRubFとオペロンなので、完全に伸長されたpolyketide鎖のC末は、RubFで保存されているCys-73 residueに付着され(Payton et al. 2001)、RubF3によって移動、adenyl化され、RubF2によってcyclic amineに還元されると考えられる。
- rubF4 (Rubra_00290, AJ871581 49686-48466, -): putative cytochrome P450. 3.3 modification reduction
  PMID 18080113: Biosynthesis of rubradirin as an ansamycin antibiotic from Streptomyces achromogenes var. rubradiris NRRL3061. (Arch Microbiol. , 2008) Curator's comment: Rubradirin生合成clusterの報告。 配列比較からのProposed function RubF4(406aa): Cytochrome P450 rubransarolのmorpholine環形成のための様式は不明なままだが、rubF4 to rubF7 and rubP3 genesがこの過程で役割を果たすかもしれない。 Related Reference ACC A6YRR3 PmId PMID 19376895: Characterization of P450 FcpC, the enzyme responsible for bioconversion of diosgenone to isonuatigenone in Streptomyces virginiae IBL-14. (Appl Environ Microbiol. , 2009) Curator's comment: 31st, id38%, 4e-57 Streptomyces virginiae Cytochrome P450 monooxygenase 105 cytochrome P450 monooxygenase, FcpCを同定した文献。 FcpCがdiosgenoneのC-25のhydroxylationを担い、isonuatigenoneに変換する機能を持つことがin vitroで示されている。 この論文で同定されたfcpC(1191nt) and fcpD(243nt)遺伝子配列のGenBank accession numberはEF646279であると記載あり。 よってこのentry=FcpCで合っている。
- rubF5 (Rubra_00300, AJ871581 51389-49716, -): putative ligase. 5.1 general function
  PMID 18080113: Biosynthesis of rubradirin as an ansamycin antibiotic from Streptomyces achromogenes var. rubradiris NRRL3061. (Arch Microbiol. , 2008) Curator's comment: Rubradirin生合成clusterの報告。 配列比較からのProposed function RubF5(557aa): Acid AMP ligase rubransarolのmorpholine環形成のための様式は不明なままだが、rubF4 to rubF7 and rubP3 genesがこの過程で役割を果たすかもしれない。 Related Reference ACC P38135 PmId PMID 12535077: A new Escherichia coli metabolic competency: growth on fatty acids by a novel anaerobic beta-oxidation pathway. (Mol Microbiol. , 2003) PMID 15213221: The Escherichia coli fadK (ydiD) gene encodes an anerobically regulated short chain acyl-CoA synthetase. (J Biol Chem. , 2004) Curator's comment: Blast 160th, id30%, 1e-50 E.coli_fadK Short-chain-fatty-acid--CoA ligase(EC 6.2.1.-) synonym: Acyl-CoA synthetase --- [PMID:12535077](2003) ydiD mutantを作成し各条件下での生育を見ている。 ydiD geneはいくつかの判断基準に基づきacyl-CoA synthetase活性を持つタンパクをコードする候補とされているが、直接的な酵素解析はされていない。 ydiD → fadKへ改名している。 --- 同じ著者らの続報 [PMID:15213221](2004) 鎖長によるFAの特異性を調査。FadKは短鎖FA基質(C<10)を好むacyl-CoA synthetaseであった。 また、His6-FadKによる [1-14C]oleate → [1-14C]oleoyl-CoA [1-14C]octanoate → [1-14C]octanoyl-CoA  への変換を確認。この反応からCoAを除いてacyl-AMP中間体も検出している。 ACC Q8GA86 PmId PMID 11112781: The dhb operon of Bacillus subtilis encodes the biosynthetic template for the catecholic siderophore 2,3-dihydroxybenzoate-glycine-threonine trimeric ester bacillibactin. (J Biol Chem. , 2001) PMID 12221282: Crystal structure of DhbE, an archetype for aryl acid activating domains of
- rubF6 (Rubra_00310, AJ871581 52987-51398, -): aminocoumarin--carboxylic acid ligase amide synthetase. inactive; 5.2 function unknown
  PMID 18080113: Biosynthesis of rubradirin as an ansamycin antibiotic from Streptomyces achromogenes var. rubradiris NRRL3061. (Arch Microbiol. , 2008) PMID 21448870: Adenylate-forming enzymes of rubradirin biosynthesis: RubC1 is a bifunctional enzyme with aminocoumarin acyl ligase and tyrosine-activating domains. (Chembiochem. , 2011) Curator's comment: [PMID: 18080113](2008) Rubradirin生合成clusterの報告。 配列比較からのProposed function RubF6(529aa): Aminocoumarin ligase rubransarolのmorpholine環形成のための様式は不明なままだが、rubF4 to rubF7 and rubP3 genesがこの過程で役割を果たすかもしれない。 --- [PMID:21448870](2011) aminocoumarin生合成、結合に関連するputative acyladenylate-forming enzymesの候補、Orf4, RubF6, RubC1を発現、精製して調査している。 RubF6 (56 kDa)は不活性だが、site-directed mutagenesisにより活性型酵素へ変換されうる。 RubF6はOrf4に高い相同性があることから、これらは遺伝子重複に由来し、その後一方が不活性型へ変異された可能性がある。 Related Reference ACC Q9L9F6 PmId PMID 10801869: Cloning, overexpression, and purification of novobiocic acid synthetase from Streptomyces spheroides NCIMB 11891. (J Biol Chem. , 2000) Curator's comment: 12th(Q9L9F6) 35%, 2e-65 Streptomyces sphaeroides_novL NovL Novobiocic acid synthetaseをコードするnovLをE.coliで発現、精製、活性測定。 3-dimethylallyl-4-hydroxybenzoic acid (ring A of novobiocin) と 3-amino-4,7-dihydroxy-8-methyl coumarin (ring B of novobiocin) の間のアミド結合の形成をATP-dependent reactionで触媒した。 また、ring A and ATPからのacyl adenylateの形成がATP-PP(i) exchange assayによって実証された。 すなわちNovLは、acyl adenylateのようなring Aの活性化と、引き続くacyl基のring Bのamino基への移動の両方を触媒した。
- rubF7 (Rubra_00320, AJ871581 53814-53158, -): hypothetical protein. 5.4 hypothetical protein
  PMID 18080113: Biosynthesis of rubradirin as an ansamycin antibiotic from Streptomyces achromogenes var. rubradiris NRRL3061. (Arch Microbiol. , 2008) Curator's comment: Rubradirin生合成clusterの報告。 Table1>配列比較からの推定機能 RubP7(218aa): F420-dependent NADP reductase Table1ではRubP7とされているが、RubF7が正しいと思われる。 rubransarolのmorpholine環形成のための様式は不明なままだが、rubF4 to rubF7 and rubP3 genesがこの過程で役割を果たすかもしれない。
- rubP3 (Rubra_00330, AJ871581 54634-53822, -): hypothetical protein. 5.4 hypothetical protein
  PMID 18080113: Biosynthesis of rubradirin as an ansamycin antibiotic from Streptomyces achromogenes var. rubradiris NRRL3061. (Arch Microbiol. , 2008) Curator's comment: Rubradirin生合成clusterの報告。 Table1>配列比較からの推定機能 RubP3(270aa): Hydroxylase rubransarolのmorpholine環形成のための様式は不明なままだが、rubF4 to rubF7 and rubP3 genesがこの過程で役割を果たすかもしれない。 Related Reference ACC Q2PC45 NITE Rubra_00450 PmId PMID 18080113: Biosynthesis of rubradirin as an ansamycin antibiotic from Streptomyces achromogenes var. rubradiris NRRL3061. (Arch Microbiol. , 2008) Curator's comment: 2nd, id98%, 1e-150 Rubradirin生合成cluster内homolog [Rubra_00450]hypothetical protein RubP4(270aa): Hydroxylase 本文に記載なし。
- Rubra_00340 (AJ871581 54910-56058, +): hypothetical protein. 5.4 hypothetical protein
  note: ORF9
  PMID 18080113: Biosynthesis of rubradirin as an ansamycin antibiotic from Streptomyces achromogenes var. rubradiris NRRL3061. (Arch Microbiol. , 2008) Curator's comment: Rubradirin生合成clusterの報告。 Table1>配列比較からの推定機能 ORF9(382aa): Unknown 本文に詳細記載なし
- Rubra_00350 (AJ871581 57461-56826, -): hypothetical protein. 5.4 hypothetical protein
  note: ORF10
  PMID 18080113: Biosynthesis of rubradirin as an ansamycin antibiotic from Streptomyces achromogenes var. rubradiris NRRL3061. (Arch Microbiol. , 2008) Curator's comment: Rubradirin生合成clusterの報告。 Table1>配列比較からの推定機能 ORF10(211aa): Unknown (putative reductase) 本文に詳細記載なし
- rubRg2 (Rubra_00360, AJ871581 58781-59782, +): putative LuxR family transcriptional regulator. 4.1 transcriptional regulator
  PMID 18080113: Biosynthesis of rubradirin as an ansamycin antibiotic from Streptomyces achromogenes var. rubradiris NRRL3061. (Arch Microbiol. , 2008) Curator's comment: Rubradirin生合成clusterの報告。 Table1>配列比較からの推定機能 RubRg2(429aa): Transcription regulator rub cluster内に3つのputative transcription regulator genesあり。 RubRg1 and RubRg2は細菌のtranscription activators(DnrI, RedD, and AfsRを含む)に似ている。 RubRg3はhelix-turn-helix DNA-binding domainを含むresponse regulatorをコードする。 --- DnrI, RedD, and AfsRはblast hit上位500件に見られない。 Family/Domain FD IPR000792 Curator's comment: [IPR000792] Transcription regulator LuxR, C-terminal (Domain)
- Rubra_00370 (AJ871581 59939-60694, +): hypothetical protein. 5.4 hypothetical protein
  note: ORF11
  PMID 18080113: Biosynthesis of rubradirin as an ansamycin antibiotic from Streptomyces achromogenes var. rubradiris NRRL3061. (Arch Microbiol. , 2008) Curator's comment: Rubradirin生合成clusterの報告。 Table1>配列比較からの推定機能 ORF11(251aa): Unknown 本文詳細記載なし
- rubB (Rubra_00380, AJ871581 75887-60687, -): polyketide synthase. 1.1 PKS
  modules and substrates: A4 methylmalonyl-CoA; 5 malonyl-CoA; 6 methylmalonyl-CoA
  domain order (lower case is inactive): KS - AT - DH - KR - ACP - KS - AT - dh - KR - ACP - KS - AT - dh - kr - ACP
  PMID 18080113: Biosynthesis of rubradirin as an ansamycin antibiotic from Streptomyces achromogenes var. rubradiris NRRL3061. (Arch Microbiol. , 2008) Curator's comment: Rubradirin生合成clusterの報告。 Table1>配列比較からの推定機能 RubB(5066aa): Polyketide synthase Module4: KS ATmm DH KR ACP Module5: KS ATm DH KR ACP Module6: KS ATmm DH KR ACP Modules 1, 4, 5, and 6はDH domainを持っているようだが、DH domainのコンセンサス配列はmodule 4以外、どのdomainでも保存されていない。 KR domainsはmodules 1, 3, 4, 5, and 6で検出された。KR domainのコンセンサス配列はmodules 1, 4, and 5で同定され、modules 3 and 6では修飾が見られた。
- rubP1 (Rubra_00390, AJ871581 77467-75929, -): putative hydroxylase. 3.1 modification hydroxylation
  PMID 18080113: Biosynthesis of rubradirin as an ansamycin antibiotic from Streptomyces achromogenes var. rubradiris NRRL3061. (Arch Microbiol. , 2008) Curator's comment: Rubradirin生合成clusterの報告。 Table1>配列比較からの推定機能 RubP1(512aa): Hydroxyphenylpropionate hydroxylase (Rif19) 本文に詳細の記述はないが、Fig4においてRubAとRubBにおけるpolyketide鎖合成の間でRubP1が環形成をすると図示されている。 Related Reference ACC Q9AE02 NITE Rifam_00520 PmId PMID 10430893: Direct evidence that the rifamycin polyketide synthase assembles polyketide chains processively. (Proc Natl Acad Sci U S A. , 1999) PMID 16079331: Identification of tailoring genes involved in the modification of the polyketide backbone of rifamycin B by Amycolatopsis mediterranei S699. (Microbiology. , 2005) Curator's comment: 2nd(Q9AE02) 61%, 1e-157 Amycolatopsis mediterranei Putative 3-(3-hydroxylphenyl) propionate hydroxylase [Rifam_00520]putative hydroxylase_ORF19 --- [PMID: 10430893](1999) PKSに関する報告。 rifD, E, Fのmutantにおいて産生されたtetra-decaketideにわたる直鎖状polyketidesからの考察。 tetraketideは非修飾aromatic chromophoreを有し、penta-decaketidesはnaphthoquinoneにoxidative cyclizationあり。よってこれらの修飾はPKSの組み立て中に行われている。 --- [PMID: 16079331](2005) PKS後修飾に関するgenesの報告。 Orf19: 3-(3-hydroxyphenyl)propionate hydroxylase-like protein orf19は3-(3-hydroxyphenyl)propionate hydroxylasesに相同性のあるタンパクをコードする。この酵素は、フェノール構造のhydroxylationを触媒するflavoproteinsのグループである。 orf19の破壊はrifamycin Bの産生を止め、tetraketides SY4b and desacetyl-SY4bの蓄積を引き起こした。AA配列alignmentや相補実験もしている。 以上から、rifamycinのnaphthalene環部分の形成はpolyketide鎖延伸の間(RifA:modu
- rubC1 (Rubra_00400, AJ871581 77653-81606, +): aminocoumarin--carboxylic acid ligase/L-tyrosine--PCP ligase/peptidyl carrier protein amide synthetase/L-tyrosyl-PCP synthetase/peptidyl carrier protein. aminocoumarin moiety; 1.4 Other
  modules and substrates: B1 tyrosine
  domain order (lower case is inactive): A - PCP
  PMID 18080113: Biosynthesis of rubradirin as an ansamycin antibiotic from Streptomyces achromogenes var. rubradiris NRRL3061. (Arch Microbiol. , 2008) PMID 21448870: Adenylate-forming enzymes of rubradirin biosynthesis: RubC1 is a bifunctional enzyme with aminocoumarin acyl ligase and tyrosine-activating domains. (Chembiochem. , 2011) PMID 23225745: A domain of RubC1 of rubradirin biosynthesis can functionally replace MbtH-like proteins in tyrosine adenylation. (Chembiochem. , 2013) Curator's comment: [PMID: 18080113](2008) Rubradirin生合成clusterの報告。 rubC1-C5はAMC and DHDP biosynthesisに関連する。 Table1>配列比較からの推定機能 RubC1(1317aa): CoA ligase rubC1-C4はaminocoumarin生合成に関連するものに似ている。RubC1は、アミド結合の形成で機能するNovLと、tyrosineのadenylationで機能するNovHにAA配列類似性を示す。NovLとNovHは分離したタンパクとして同定されているが、rubC1ではNovL and NovH domainsの両方を持った1つの遺伝子として検出された。 --- [PMID:21448870](2011) aminocoumarin生合成、結合に関連するであろうOrf4, RubF6, RubC1を発現、精製して調査している。 RubC1は、aminocoumarin acyl ligase と tyrosine-activating domains (tyrosine-adenylation and peptidyl-carrier domains)とのbifunctional enzymeである。 ruburadurun生合成において、Orf4と、RubC1のN末domainの両方がaminocoumarin acyl ligasesとして働くことができるかもしれない。 RubC1, C2, C3の並びはnovobiocin生合成clusterでのsingle operon NovHIJKLに似ていることから、RubC1のほうが効率的でありうる。 Related Reference ACC Q9L9F6 PmId PMID 10801869: Cloning, overexpression, and purification of novobiocic acid synthetase from Streptomyces spheroides NCIMB 11891. (J Biol Chem. , 2000) Curator's comment: Streptomyces sphaeroides_novL NovL blast search Rubra_00110 2e-
- rubC2 (Rubra_00410, AJ871581 81603-82832, +): putative cytochrome P450. aminocoumarin moiety hydroxylate; 3.3 modification reduction
  PMID 18080113: Biosynthesis of rubradirin as an ansamycin antibiotic from Streptomyces achromogenes var. rubradiris NRRL3061. (Arch Microbiol. , 2008) Curator's comment: Rubradirin生合成clusterの報告。 rubC1-C5はAMC and DHDP biosynthesisに関連する。 Table1>配列比較からの推定機能 RubC2(409aa): Cytochrome P450 rubC1-C4はaminocoumarin生合成に関連するものに似ている。 RubC2はtyrosyl-NovH→hydroxytyrosyl-NovHの変換で機能するNovIに似ている。 Related Reference ACC Q9L9F9 PmId PMID 11325587: Coumarin formation in novobiocin biosynthesis: beta-hydroxylation of the aminoacyl enzyme tyrosyl-S-NovH by a cytochrome P450 NovI. (Chem Biol. , 2001) Curator's comment: 5th(Q9L9F9), 65%, 1e-153 Streptomyces sphaeroides_novI NovI NovIは45 kDaのヘムタンパクであり、tyrosyl-S-NovH acyl enzymeに特異性を持ったcytochrome P450-type monooxygenaseとして機能する。その産物であるbeta-OH-tyrosyl-S-NovHは、radioactive [3H]beta-OH-Tyrのalkaline releaseとHPLC解析と、mass spectrometryによって検出された。